PUS4 (SGD:S000005236)
GO-CAM causal activity model. Organism: Saccharomyces cerevisiae S288C.

Annotated activities:
- PUS4 acts in mRNA pseudouridine synthesis (input ICL2) [PMID 25219674]
- PUS4 acts in tRNA modification [PMID 9358157]
- PUS4 acts in mRNA pseudouridine synthesis (input MPM1) [PMID 25219674]
- PUS4 acts in mRNA pseudouridine synthesis (input TEF2) [PMID 25219674]
- PUS4 acts in mRNA pseudouridine synthesis [PMID 25192136]
- PUS4 has pseudouridine synthase activity [PMID 9358157]
Other statements:
- PUS4 (located in mitochondrion) [PMID 9358157]
- PUS4 (located in nucleus) [PMID 9358157]